Reaction: 2 PMF [side 1] + ubiquinone-8 [side 1] + H(+) [side 1] + formate [side 1] = 2 PMF [side 2] + CO2 [side 1] + ubiquinol-8 [side 1]
Mass and charge balanced. Transport between compartments.

The same reaction in each source database:
- BiGG: CO2 CO2 [cytosol] + Ubiquinol-8 [cytosol] + 2 H+ [extracellular] = Formate [cytosol] + 3 H+ [cytosol] + Ubiquinone-8 [cytosol]
- ModelSEED: Formate [inside] + 3 H+ [inside] + Ubiquinone-8 [inside] = CO2 [inside] + 2 H+ [outside] + Ubiquinol-8 [inside]
- VMH: 3 h [cytosol] + Formate [cytosol] + Ubiquinone-8 [cytosol] => Carbon dioxide [cytosol] + 2 h [extracellular] + Ubiquinol-8 [cytosol]
- VMH: 3 h [cytosol] + Formate [cytosol] + Ubiquinone-8 [cytosol] => Carbon dioxide [cytosol] + 2 h [periplasm] + Ubiquinol-8 [cytosol]

Names: Formate dehydrogenase (quinone-8: 2 protons); formate dehydrogenase (quinone-8: 2 protons); FDH2; formate dehydrogenase (cytochrome)
EC numbers: 1.2.2.1 (formate dehydrogenase (cytochrome))
Source identifiers: BiGG FDH2, ModelSEED rxn10114, VMH FDH2, VMH FDH2pp
MetaNetX MNXR99476
